Rp9 (MGI:MGI:2157166)
Organism: Mus musculus
Type: Gene Ontology causal activity model

Other statements:
- Rp9 (located in nuclear speck) [GO_REF:0000008]